Matn1 (MGI:MGI:106591)
Organism: Mus musculus
Type: Gene Ontology causal activity model

Annotated activities:
- Matn1 acts causally upstream of or within chondrocyte differentiation [PMID 16877353]
- Matn1 acts causally upstream of or within regulation of bone mineralization [PMID 16877353]
- Matn1 acts causally upstream of or within growth plate cartilage chondrocyte morphogenesis [PMID 16877353]
- Matn1 has protein binding; input Fam241b [PMID 11591653]
Other statements:
- Matn1 (located in extracellular matrix) [PMID 11102754]